Ozone (part 28 of 32)
Mus musculus, Comparative Toxicogenomics Database, MeSH D010126

- [Air Pollutants results in increased abundance of [Ozone co-treated with Soot]] which results in increased expression of SYCE2 mRNA (PMID 34911549)
- [Air Pollutants results in increased abundance of Ozone] which results in increased expression of SYCE2 mRNA (PMID 34911549)
- [Air Pollutants results in increased abundance of Ozone] which results in increased expression of SYCP2 mRNA (PMID 27106289)
- [Air Pollutants results in increased abundance of [Ozone co-treated with Soot]] which results in decreased expression of SYDE1 mRNA (PMID 34911549)
- [Air Pollutants results in increased abundance of [Ozone co-treated with Soot]] which results in decreased expression of SYK mRNA (PMID 34911549)
- [Air Pollutants results in increased abundance of [Ozone co-treated with Soot]] which results in decreased expression of SYNE1 mRNA (PMID 34911549)
- [Air Pollutants results in increased abundance of Ozone] which results in decreased expression of SYNE1 mRNA (PMID 34911549)
- [Air Pollutants results in increased abundance of Ozone] which results in decreased expression of SYNE2 mRNA (PMID 27106289)
- [Air Pollutants results in increased abundance of [Ozone co-treated with Soot]] which results in increased expression of SYNE4 mRNA (PMID 34911549)
- [Air Pollutants results in increased abundance of [Ozone co-treated with Soot]] which results in decreased expression of SYNM mRNA (PMID 34911549)
- [Air Pollutants results in increased abundance of Ozone] which results in decreased expression of SYNM mRNA (PMID 27106289, 34911549)
- [Air Pollutants results in increased abundance of Ozone] which results in decreased expression of SYNPO2 mRNA (PMID 34911549)
- [Air Pollutants results in increased abundance of Ozone] which results in decreased expression of SYP mRNA (PMID 34911549)
- pyrazolanthrone inhibits the reaction [Ozone results in increased expression of SYT11 mRNA] (PMID 17460151)
- [Air Pollutants results in increased abundance of [Ozone co-treated with Soot]] which results in increased expression of SYT12 mRNA (PMID 34911549)
- [Air Pollutants results in increased abundance of Ozone] which results in increased expression of SYT12 mRNA (PMID 27106289, 34911549)
- [Air Pollutants results in increased abundance of Ozone] which results in increased expression of SYT13 mRNA (PMID 27106289)
- [Air Pollutants results in increased abundance of [Ozone co-treated with Soot]] which results in increased expression of SYT2 mRNA (PMID 34911549)
- [Air Pollutants results in increased abundance of [Ozone co-treated with Soot]] which results in increased expression of SYT8 mRNA (PMID 34911549)
- [Air Pollutants results in increased abundance of Ozone] which results in increased expression of SYT8 mRNA (PMID 27106289, 34911549)
- [Air Pollutants results in increased abundance of [Ozone co-treated with Soot]] which results in increased expression of SYTL1 mRNA (PMID 34911549)
- [Air Pollutants results in increased abundance of Ozone] which results in increased expression of SYTL5 mRNA (PMID 34911549)
- [Air Pollutants results in increased abundance of Ozone] which results in decreased expression of T2 mRNA (PMID 27106289)
- [Air Pollutants results in increased abundance of [Ozone co-treated with Soot]] which results in decreased expression of TACC1 mRNA (PMID 34911549)
- [Air Pollutants results in increased abundance of [Ozone co-treated with Soot]] which results in increased expression of TACC3 mRNA (PMID 34911549)
- [Air Pollutants results in increased abundance of Ozone] which results in increased expression of TACC3 mRNA (PMID 27106289, 34911549)
- TTPA protein affects the reaction [Ozone results in increased expression of TACC3 mRNA] (PMID 19555225)
- [Air Pollutants results in increased abundance of [Ozone co-treated with Soot]] which results in increased expression of TACSTD2 mRNA (PMID 34911549)
- [Air Pollutants results in increased abundance of Ozone] which results in increased expression of TACSTD2 mRNA (PMID 34911549)
- [Air Pollutants results in increased abundance of [Ozone co-treated with Soot]] which results in increased expression of TAF10 mRNA (PMID 34911549)
- [Air Pollutants results in increased abundance of Ozone] which results in increased expression of TAF4B mRNA (PMID 27106289)
- [Air Pollutants results in increased abundance of [Ozone co-treated with Soot]] which results in increased expression of TAF9 mRNA (PMID 34911549)
- [Air Pollutants results in increased abundance of Ozone] which results in increased expression of TAF9 mRNA (PMID 34911549)
- [Air Pollutants results in increased abundance of Ozone] which results in decreased expression of TAFA1 mRNA (PMID 27106289, 34911549)
- [Air Pollutants results in increased abundance of [Ozone co-treated with Soot]] which results in increased expression of TAFA5 mRNA (PMID 34911549)
- [Air Pollutants results in increased abundance of [Ozone co-treated with Soot]] which results in decreased expression of TAGAP mRNA (PMID 34911549)
- [Air Pollutants results in increased abundance of Ozone] which results in decreased expression of TAGAP mRNA (PMID 34911549)
- [Air Pollutants results in increased abundance of [Ozone co-treated with Soot]] which results in decreased expression of TAL1 mRNA (PMID 34911549)
- [Air Pollutants results in increased abundance of Ozone] which results in decreased expression of TANGO2 mRNA (PMID 34911549)
- [Air Pollutants results in increased abundance of [Ozone co-treated with Soot]] which results in decreased expression of TAOK2 mRNA (PMID 34911549)
- [Air Pollutants results in increased abundance of [Ozone co-treated with Soot]] which results in decreased expression of TAP1 mRNA (PMID 34911549)
- [Air Pollutants results in increased abundance of Ozone] which results in decreased expression of TAP1 mRNA (PMID 34911549)
- [Air Pollutants results in increased abundance of Ozone] which results in increased expression of TAPT1 mRNA (PMID 34911549)
- [Air Pollutants results in increased abundance of Ozone] which results in decreased expression of TAS1R2 mRNA (PMID 27106289)
- [Air Pollutants results in increased abundance of [Ozone co-treated with Soot]] which results in decreased expression of TAT mRNA (PMID 34911549)
- [Air Pollutants results in increased abundance of [Ozone co-treated with Soot]] which results in increased expression of TBC1D2 mRNA (PMID 34911549)
- [Air Pollutants results in increased abundance of Ozone] which results in increased expression of TBC1D2 mRNA (PMID 34911549)
- [Air Pollutants results in increased abundance of Ozone] which results in increased expression of TBC1D25 mRNA (PMID 34911549)
- [Air Pollutants results in increased abundance of [Ozone co-treated with Soot]] which results in decreased expression of TBC1D30 mRNA (PMID 34911549)
- [Air Pollutants results in increased abundance of Ozone] which results in decreased expression of TBC1D30 mRNA (PMID 34911549)
- [Air Pollutants results in increased abundance of [Ozone co-treated with Soot]] which results in increased expression of TBC1D31 mRNA (PMID 34911549)
- [Air Pollutants results in increased abundance of Ozone] which results in increased expression of TBC1D31 mRNA (PMID 34911549)
- [Air Pollutants results in increased abundance of [Ozone co-treated with Soot]] which results in increased expression of TBC1D7 mRNA (PMID 34911549)
- [Air Pollutants results in increased abundance of [Ozone co-treated with Soot]] which results in decreased expression of TBKBP1 mRNA (PMID 34911549)
- [Air Pollutants results in increased abundance of [Ozone co-treated with Soot]] which results in increased expression of TBL2 mRNA (PMID 34911549)
- [Air Pollutants results in increased abundance of Ozone] which results in increased expression of TBL2 mRNA (PMID 34911549)
- [Air Pollutants results in increased abundance of Ozone] which results in decreased expression of TBX18 mRNA (PMID 34911549)
- [Air Pollutants results in increased abundance of [Ozone co-treated with Soot]] which results in decreased expression of TBX2 mRNA (PMID 34911549)
- [Air Pollutants results in increased abundance of Ozone] which results in decreased expression of TBX2 mRNA (PMID 34911549)
- [Air Pollutants results in increased abundance of [Ozone co-treated with Soot]] which results in decreased expression of TBX21 mRNA (PMID 34911549)
- [Air Pollutants results in increased abundance of [Ozone co-treated with Soot]] which results in decreased expression of TBX3 mRNA (PMID 34911549)
- [Air Pollutants results in increased abundance of [Ozone co-treated with Soot]] which results in decreased expression of TBX4 mRNA (PMID 34911549)
- [Air Pollutants results in increased abundance of [Ozone co-treated with Soot]] which results in decreased expression of TBX5 mRNA (PMID 34911549)
- [Air Pollutants results in increased abundance of Ozone] which results in decreased expression of TBX6 mRNA (PMID 27106289)
- [Air Pollutants results in increased abundance of [Ozone co-treated with Soot]] which results in increased expression of TC2N mRNA (PMID 34911549)
- [Air Pollutants results in increased abundance of Ozone] which results in increased expression of TC2N mRNA (PMID 34911549)
- TTPA protein affects the reaction [Ozone results in increased expression of TC2N mRNA] (PMID 19555225)
- [Air Pollutants results in increased abundance of Ozone] which results in decreased expression of TCAP mRNA (PMID 34911549)
- [Air Pollutants results in increased abundance of Ozone] which results in decreased expression of TCEAL3 mRNA (PMID 34911549)
- [Air Pollutants results in increased abundance of [Ozone co-treated with Soot]] which results in increased expression of TCEAL9 mRNA (PMID 34911549)
- [Air Pollutants results in increased abundance of Ozone] which results in increased expression of TCEAL9 mRNA (PMID 34911549)
- [Air Pollutants results in increased abundance of Ozone] which results in increased expression of TCERG1L mRNA (PMID 27106289)
- [Air Pollutants results in increased abundance of Ozone] which results in decreased expression of TCF15 mRNA (PMID 27106289)
- [Air Pollutants results in increased abundance of [Ozone co-treated with Soot]] which results in increased expression of TCF19 mRNA (PMID 34911549)
- [Air Pollutants results in increased abundance of Ozone] which results in increased expression of TCF19 mRNA (PMID 27106289, 34911549)
- TTPA protein affects the reaction [Ozone results in increased expression of TCF19 mRNA] (PMID 19555225)
- [Air Pollutants results in increased abundance of [Ozone co-treated with Soot]] which results in decreased expression of TCF21 mRNA (PMID 34911549)
- [Air Pollutants results in increased abundance of Ozone] which results in decreased expression of TCF21 mRNA (PMID 34911549)
- [Air Pollutants results in increased abundance of [Ozone co-treated with Soot]] which results in decreased expression of TCF23 mRNA (PMID 34911549)
- [Air Pollutants results in increased abundance of Ozone] which results in decreased expression of TCF23 mRNA (PMID 27106289)
- [Air Pollutants results in increased abundance of Ozone] which results in increased expression of TCF23 mRNA (PMID 34911549)
- [Air Pollutants results in increased abundance of Ozone] which results in decreased expression of TCF4 mRNA (PMID 34911549)
- [Air Pollutants results in increased abundance of [Ozone co-treated with Soot]] which results in decreased expression of TCF7 mRNA (PMID 34911549)
- [Air Pollutants results in increased abundance of [Ozone co-treated with Soot]] which results in decreased expression of TCIM mRNA (PMID 34911549)
- [Air Pollutants results in increased abundance of Ozone] which results in decreased expression of TCIM mRNA (PMID 34911549)
- [Air Pollutants results in increased abundance of [Ozone co-treated with Soot]] which results in decreased expression of TCN2 mRNA (PMID 34911549)
- [Air Pollutants results in increased abundance of [Ozone co-treated with Soot]] which results in increased expression of TCP1 mRNA (PMID 34911549)
- [Air Pollutants results in increased abundance of Ozone] which results in decreased expression of TCP11L2 mRNA (PMID 27106289)
- [TCRD protein affects the susceptibility to Dietary Fats] which affects the susceptibility to Ozone (PMID 27472835)
- [Air Pollutants results in increased abundance of Ozone] which results in increased expression of TCTN3 mRNA (PMID 27106289)
- [Air Pollutants results in increased abundance of [Ozone co-treated with Soot]] which results in decreased expression of TDRP mRNA (PMID 34911549)
- [Air Pollutants results in increased abundance of [Ozone co-treated with Soot]] which results in decreased expression of TEC mRNA (PMID 34911549)
- [Air Pollutants results in increased abundance of [Ozone co-treated with Soot]] which results in decreased expression of TECPR1 mRNA (PMID 34911549)
- [Air Pollutants results in increased abundance of Ozone] which results in decreased expression of TECPR1 mRNA (PMID 34911549)
- [Air Pollutants results in increased abundance of [Ozone co-treated with Soot]] which results in increased expression of TEDC1 mRNA (PMID 34911549)
- [Air Pollutants results in increased abundance of Ozone] which results in increased expression of TEDC1 mRNA (PMID 34911549)
- [Air Pollutants results in increased abundance of [Ozone co-treated with Soot]] which results in decreased expression of TEK mRNA (PMID 34911549)
- [Air Pollutants results in increased abundance of Ozone] which results in decreased expression of TEK mRNA (PMID 34911549)
- [Air Pollutants results in increased abundance of [Ozone co-treated with Soot]] which results in increased expression of TEKT1 mRNA (PMID 34911549)
- [Air Pollutants results in increased abundance of [Ozone co-treated with Soot]] which results in increased expression of TEKT4 mRNA (PMID 34911549)
- [Air Pollutants results in increased abundance of [Ozone co-treated with Soot]] which results in decreased expression of TENT5A mRNA (PMID 34911549)
- [Air Pollutants results in increased abundance of [Ozone co-treated with Soot]] which results in decreased expression of TENT5C mRNA (PMID 34911549)
- [Air Pollutants results in increased abundance of Ozone] which results in decreased expression of TENT5C mRNA (PMID 34911549)
- [Air Pollutants results in increased abundance of [Ozone co-treated with Soot]] which results in increased expression of TES mRNA (PMID 34911549)
- [Air Pollutants results in increased abundance of Ozone] which results in increased expression of TES mRNA (PMID 34911549)
- [Air Pollutants results in increased abundance of [Ozone co-treated with Soot]] which results in increased expression of TESMIN mRNA (PMID 34911549)
- [Air Pollutants results in increased abundance of Ozone] which results in increased expression of TESMIN mRNA (PMID 34911549)
- [Air Pollutants results in increased abundance of [Ozone co-treated with Soot]] which results in decreased expression of TESPA1 mRNA (PMID 34911549)
- [Air Pollutants results in increased abundance of [Ozone co-treated with Soot]] which results in decreased expression of TET1 mRNA (PMID 34911549)
- [Air Pollutants results in increased abundance of Ozone] which results in decreased expression of TEX11 mRNA (PMID 27106289)
- [Air Pollutants results in increased abundance of Ozone] which results in decreased expression of TEX14 mRNA (PMID 27106289)
- [Air Pollutants results in increased abundance of [Ozone co-treated with Soot]] which results in increased expression of TEX15 mRNA (PMID 34911549)
- [Air Pollutants results in increased abundance of Ozone] which results in increased expression of TEX15 mRNA (PMID 34911549)
- [Air Pollutants results in increased abundance of [Ozone co-treated with Soot]] which results in increased expression of TEX30 mRNA (PMID 34911549)
- [Air Pollutants results in increased abundance of [Ozone co-treated with Soot]] which results in decreased expression of TFCP2L1 mRNA (PMID 34911549)
- [Air Pollutants results in increased abundance of [Ozone co-treated with Soot]] which results in decreased expression of TFPI mRNA (PMID 34911549)
- [Air Pollutants results in increased abundance of [Ozone co-treated with Soot]] which results in increased expression of TFPI2 mRNA (PMID 34911549)
- [Air Pollutants results in increased abundance of Ozone] which results in increased expression of TFPI2 mRNA (PMID 27106289)
- [Air Pollutants results in increased abundance of [Ozone co-treated with Soot]] which results in decreased expression of TFPT mRNA (PMID 34911549)
- [Air Pollutants results in increased abundance of Ozone] which results in decreased expression of TFPT mRNA (PMID 34911549)
- [Air Pollutants results in increased abundance of [Ozone co-treated with Soot]] which results in increased expression of TFRC mRNA (PMID 34911549)
- [Air Pollutants results in increased abundance of Ozone] which results in increased expression of TFRC mRNA (PMID 34911549)
- Budesonide inhibits the reaction [Ozone results in increased expression of TGFB1 protein] (PMID 28279894)
- Progesterone inhibits the reaction [Ozone results in increased expression of TGFB1 protein] (PMID 28279894)
- [Air Pollutants results in increased abundance of Ozone] which results in decreased expression of TGFB2 mRNA (PMID 27106289)
- [Air Pollutants results in increased abundance of Ozone] which results in increased expression of TGFB2 protein (PMID 23019345)
- [Air Pollutants results in increased abundance of [Ozone co-treated with Soot]] which results in increased expression of TGFBI mRNA (PMID 34911549)
- [Air Pollutants results in increased abundance of Ozone] which results in increased expression of TGFBI mRNA (PMID 34911549)
- [Air Pollutants results in increased abundance of Ozone] which results in increased expression of TGFBR2 mRNA (PMID 34911549)
- [Air Pollutants results in increased abundance of [Ozone co-treated with Soot]] which results in decreased expression of TGFBR3 mRNA (PMID 34911549)
- [Air Pollutants results in increased abundance of Ozone] which results in decreased expression of TGFBR3 mRNA (PMID 34911549)
- [Air Pollutants results in increased abundance of [Ozone co-treated with Soot]] which results in increased expression of TGIF1 mRNA (PMID 34911549)
- [Air Pollutants results in increased abundance of [Ozone co-treated with Soot]] which results in increased expression of TGM1 mRNA (PMID 34911549)
- [Air Pollutants results in increased abundance of Ozone] which results in increased expression of TGM1 mRNA (PMID 27106289, 34911549)
- [Air Pollutants results in increased abundance of Ozone] which results in decreased expression of TGM4 mRNA (PMID 27106289)
- [Air Pollutants results in increased abundance of Ozone] which results in increased expression of TGOLN1 mRNA (PMID 34911549)
- [Air Pollutants results in increased abundance of [Ozone co-treated with Soot]] which results in increased expression of TGTP1 mRNA (PMID 34911549)
- [Air Pollutants results in increased abundance of Ozone] which results in increased expression of TGTP1 mRNA (PMID 34911549)
- [Air Pollutants results in increased abundance of [Ozone co-treated with Soot]] which results in decreased expression of TGTP2 mRNA (PMID 34911549)
- [Air Pollutants results in increased abundance of [Ozone co-treated with Soot]] which results in decreased expression of THAP3 mRNA (PMID 34911549)
- [Air Pollutants results in increased abundance of Ozone] which results in decreased expression of THAP3 mRNA (PMID 34911549)
- [Air Pollutants results in increased abundance of [Ozone co-treated with Soot]] which results in decreased expression of THBD mRNA (PMID 34911549)
- [Air Pollutants results in increased abundance of Ozone] which results in decreased expression of THBD mRNA (PMID 34911549)
- [Air Pollutants results in increased abundance of [Ozone co-treated with Soot]] which results in increased expression of THBS1 mRNA (PMID 34911549)
- [Air Pollutants results in increased abundance of Ozone] which results in decreased expression of THBS3 mRNA (PMID 27106289, 34911549)
- [Air Pollutants results in increased abundance of Ozone] which results in increased expression of THBS4 mRNA (PMID 27106289)
- [Air Pollutants results in increased abundance of [Ozone co-treated with Soot]] which results in decreased expression of THEMIS mRNA (PMID 34911549)
- [Air Pollutants results in increased abundance of [Ozone co-treated with Soot]] which results in decreased expression of THEMIS2 mRNA (PMID 34911549)
- [Air Pollutants results in increased abundance of [Ozone co-treated with Soot]] which results in increased expression of THOC7 mRNA (PMID 34911549)
- [Air Pollutants results in increased abundance of Ozone] which results in increased expression of THOC7 mRNA (PMID 34911549)
- [Air Pollutants results in increased abundance of [Ozone co-treated with Soot]] which results in increased expression of THOP1 mRNA (PMID 34911549)
- [Air Pollutants results in increased abundance of [Ozone co-treated with Soot]] which results in decreased expression of THRA mRNA (PMID 34911549)
- [Air Pollutants results in increased abundance of Ozone] which results in decreased expression of THRA mRNA (PMID 34911549)
- [Air Pollutants results in increased abundance of Ozone] which results in decreased expression of THRAP3 mRNA (PMID 24381131)
- [Air Pollutants results in increased abundance of [Ozone co-treated with Soot]] which results in decreased expression of THRB mRNA (PMID 34911549)
- [Air Pollutants results in increased abundance of Ozone] which results in decreased expression of THRB mRNA (PMID 34911549)
- [Air Pollutants results in increased abundance of [Ozone co-treated with Soot]] which results in decreased expression of THRSP mRNA (PMID 34911549)
- [Air Pollutants results in increased abundance of Ozone] which results in decreased expression of THRSP mRNA (PMID 34911549)
- [Air Pollutants results in increased abundance of [Ozone co-treated with Soot]] which results in decreased expression of THSD1 mRNA (PMID 34911549)
- [Air Pollutants results in increased abundance of Ozone] which results in decreased expression of THSD1 mRNA (PMID 34911549)
- [Air Pollutants results in increased abundance of [Ozone co-treated with Soot]] which results in decreased expression of THUMPD2 mRNA (PMID 34911549)
- [Air Pollutants results in increased abundance of [Ozone co-treated with Soot]] which results in decreased expression of THY1 mRNA (PMID 34911549)
- [Air Pollutants results in increased abundance of Ozone] which results in decreased expression of THY1 mRNA (PMID 34911549)
- [Air Pollutants results in increased abundance of [Ozone co-treated with Soot]] which results in increased expression of THYN1 mRNA (PMID 34911549)
- [Air Pollutants results in increased abundance of [Ozone co-treated with Soot]] which results in increased expression of TICRR mRNA (PMID 34911549)
- [Air Pollutants results in increased abundance of Ozone] which results in increased expression of TICRR mRNA (PMID 34911549)
- [Air Pollutants results in increased abundance of [Ozone co-treated with Soot]] which results in decreased expression of TIE1 mRNA (PMID 34911549)
- [Air Pollutants results in increased abundance of Ozone] which results in decreased expression of TIE1 mRNA (PMID 34911549)
- [Air Pollutants results in increased abundance of [Ozone co-treated with Soot]] which results in increased expression of TIMELESS mRNA (PMID 34911549)
- [Air Pollutants results in increased abundance of Ozone] which results in increased expression of TIMELESS mRNA (PMID 27106289)
- [Air Pollutants results in increased abundance of [Ozone co-treated with Soot]] which results in increased expression of TIMM10 mRNA (PMID 34911549)
- [Air Pollutants results in increased abundance of [Ozone co-treated with Soot]] which results in increased expression of TIMM8A1 mRNA (PMID 34911549)
- [Air Pollutants results in increased abundance of [Ozone co-treated with Soot]] which results in increased expression of TIMM9 mRNA (PMID 34911549)
- [Air Pollutants results in increased abundance of [Ozone co-treated with Soot]] which results in increased expression of TIMP1 mRNA (PMID 34911549)
- [Air Pollutants results in increased abundance of Ozone] which results in increased expression of TIMP1 mRNA (PMID 24381131, 27106289)
- TTPA protein affects the reaction [Ozone results in increased expression of TIMP1 mRNA] (PMID 19555225)
- [Air Pollutants results in increased abundance of [Ozone co-treated with Soot]] which results in decreased expression of TINAG mRNA (PMID 34911549)
- [Air Pollutants results in increased abundance of Ozone] which results in decreased expression of TINAG mRNA (PMID 34911549)
- [Air Pollutants results in increased abundance of [Ozone co-treated with Soot]] which affects the expression of TINAGL1 mRNA (PMID 34911549)
- [Air Pollutants results in increased abundance of [Ozone co-treated with Soot]] which results in increased expression of TINF2 mRNA (PMID 34911549)
- [Air Pollutants results in increased abundance of Ozone] which results in increased expression of TINF2 mRNA (PMID 34911549)
- [Air Pollutants results in increased abundance of [Ozone co-treated with Soot]] which results in increased expression of TIPIN mRNA (PMID 34911549)
- [Air Pollutants results in increased abundance of Ozone] which results in increased expression of TIPIN mRNA (PMID 34911549)
- [Air Pollutants results in increased abundance of [Ozone co-treated with Soot]] which results in increased expression of TK1 mRNA (PMID 34911549)
- [Air Pollutants results in increased abundance of Ozone] which results in increased expression of TK1 mRNA (PMID 27106289, 34911549)
- TTPA protein affects the reaction [Ozone results in increased expression of TK1 mRNA] (PMID 19555225)
- [Air Pollutants results in increased abundance of Ozone] which results in decreased expression of TKFC mRNA (PMID 34911549)
- [Air Pollutants results in increased abundance of [Ozone co-treated with Soot]] which results in increased expression of TLCD4 mRNA (PMID 34911549)
- [Air Pollutants results in increased abundance of Ozone] which results in increased expression of TLCD4 mRNA (PMID 34911549)
- [Air Pollutants results in increased abundance of [Ozone co-treated with Soot]] which results in decreased expression of TLCD5 mRNA (PMID 34911549)
- [Air Pollutants results in increased abundance of Ozone] which results in decreased expression of TLR1 mRNA (PMID 34911549)
- [Air Pollutants results in increased abundance of [Ozone co-treated with Soot]] which results in decreased expression of TLR12 mRNA (PMID 34911549)
- [Air Pollutants results in increased abundance of Ozone] which results in decreased expression of TLR12 mRNA (PMID 34911549)
- [Air Pollutants results in increased abundance of [Ozone co-treated with Soot]] which results in increased expression of TLR2 mRNA (PMID 34911549)
- [Air Pollutants results in increased abundance of Ozone] which results in increased expression of TLR2 mRNA (PMID 34911549)
- [Lipopolysaccharides co-treated with Ozone] results in increased expression of TLR2 mRNA (PMID 16864405)
- TLR2 gene mutant form results in decreased susceptibility to Ozone (PMID 17626835)
- [Lipopolysaccharides co-treated with Ozone] results in increased expression of TLR4 mRNA (PMID 16864405)
- TLR4 gene mutant form results in decreased susceptibility to Ozone (PMID 17626835)
- TLR4 protein affects the susceptibility to Ozone (PMID 22300504)
- TLR4 protein mutant form results in decreased susceptibility to Ozone (PMID 11159012)
- TLR4 protein results in increased susceptibility to Ozone (PMID 11159012)
- TLR4 results in increased susceptibility to Ozone (PMID 21543283)
- [Air Pollutants results in increased abundance of Ozone] which results in increased expression of TLR5 mRNA (PMID 34911549)
- [Air Pollutants results in increased abundance of [Ozone co-treated with Soot]] which results in decreased expression of TLR7 mRNA (PMID 34911549)
- [Air Pollutants results in increased abundance of [Ozone co-treated with Soot]] which results in decreased expression of TLR8 mRNA (PMID 34911549)
- [Air Pollutants results in increased abundance of Ozone] which results in increased expression of TLR8 mRNA (PMID 34911549)
- [Air Pollutants results in increased abundance of [Ozone co-treated with Soot]] which results in decreased expression of TLR9 mRNA (PMID 34911549)
- [Air Pollutants results in increased abundance of [Ozone co-treated with Soot]] which results in decreased expression of TM6SF1 mRNA (PMID 34911549)
- [Air Pollutants results in increased abundance of [Ozone co-treated with Soot]] which results in increased expression of TMC3 mRNA (PMID 34911549)
- [Air Pollutants results in increased abundance of Ozone] which results in increased expression of TMC3 mRNA (PMID 34911549)
- [Air Pollutants results in increased abundance of [Ozone co-treated with Soot]] which results in increased expression of TMC4 mRNA (PMID 34911549)
- [Air Pollutants results in increased abundance of [Ozone co-treated with Soot]] which results in increased expression of TMC7 mRNA (PMID 34911549)
- [Air Pollutants results in increased abundance of [Ozone co-treated with Soot]] which results in decreased expression of TMCC2 mRNA (PMID 34911549)
- [Air Pollutants results in increased abundance of Ozone] which results in decreased expression of TMCC2 mRNA (PMID 34911549)
- [Air Pollutants results in increased abundance of [Ozone co-treated with Soot]] which results in decreased expression of TMCC3 mRNA (PMID 34911549)
- [Air Pollutants results in increased abundance of Ozone] which results in decreased expression of TMCC3 mRNA (PMID 27106289, 34911549)
- [Air Pollutants results in increased abundance of Ozone] which results in increased expression of TMED7 mRNA (PMID 27106289)
- [Air Pollutants results in increased abundance of [Ozone co-treated with Soot]] which results in decreased expression of TMEFF1 mRNA (PMID 34911549)
- [Air Pollutants results in increased abundance of Ozone] which results in decreased expression of TMEFF1 mRNA (PMID 27106289)
